MNXR184057: reaction in the MetaNetX namespace

Reaction: cis-trans-nepetalactol = cis-trans-iridodial
Mass and charge balanced.

The same reaction in each source database:
- MetaCyc RXN-19642: (+)-cis,trans-nepetalactol <=> cis-trans-iridodial
- ModelSEED rxn41443: (+)-cis,trans-nepetalactol = cis-trans-iridodial
